Chp2 (MGI:MGI:1917511)
Organism: Mus musculus
Type: Gene Ontology causal activity model

Annotated activities:
- Chp2 acts causally upstream of or within regulation of pH [sequence orthology: PMID 12226101]
- Chp2 acts causally upstream of or within sodium ion transport [sequence orthology: PMID 12226101]
Other statements:
- Chp2 (located in plasma membrane) [sequence orthology: PMID 12226101]